Pathway figure: Parkinson Disease from Mendelian Forms to Genetic Susceptibility: New Molecular Insights into the Neurodegeneration Process
Paper: Parkinson Disease from Mendelian Forms to Genetic Susceptibility: New Molecular Insights into the Neurodegeneration Process. Amin Karimi-Moghadam, et al. Cell Mol Neurobiol. 2018;38(6):1153-1178. PMC6061130, F3
Candidate Homo sapiens genes, from OCR of the figure and alias matching: BNIP3L, FUNDC1, BCL2L13, PINK1, MFN1, MFN2

Caption: Schematic representation of three pathways that PINK1/PARKIN controls hemostasis of mitochondria; a PINK1/PARKIN pathway targets the entire mitochondria for autophagic degradation by attaching ubiquitin chains to some outer mitochondrial membrane (OMM) proteins; b PINK1/PARKIN pathway induces proteasomal degradation of Mfn1/2 and isolates dysfunctional mitochondria from the healthy mitochondria; c PINK1/PARKIN pathway releases Milton/Kinesin complex from mitochondrial surface through the proteasomal degradation of Miro1, and leading to arrest dysfunctional mitochondria motility
